MNXR137419: Endopolygalacturonase (extracellular)

Reaction: beta-D-galacturonate (MNXM1106181) = Pectin (MNXM91259) + H2O (WATER)
Not balanced or not checked.
Compounds:
- beta-D-galacturonate (MNXM1106181; chebi:85312), C6H9O7, charge -1, SMILES O=C([O-])[C@H]1O[C@@H](O)[C@H](O)[C@@H](O)[C@H]1O
- Pectin (MNXM91259; seedM:cpd11601)
- H2O (WATER; mnx:WATER), H2O, charge 0, SMILES [H]O[H]

The same reaction in each source database:
- ModelSEED rxn13253 (Endopolygalacturonase (extracellular); EPGALURSe; Endopolygalacturonase): H2O + Pectin = D-Galacturonate
